Organism: Homo sapiens

Ligands in cell-cell communication lists:
1. BMP15+GDF2: listed by OmniPath ligrecextra

Receptor: ACVR1B+BMPR1B+BMPR2